3,5-dicaffeoylquinic acid
Mus musculus, Comparative Toxicogenomics Database, MeSH C100434

Interactions in context:
- [3,4-di-O-caffeoylquinic acid co-treated with 3,5-dicaffeoylquinic acid co-treated with 4,5-dicaffeoyl quinic acid] inhibits the reaction [lipopolysaccharide, Escherichia coli O111 B4 results in increased expression of IL1B mRNA] (PMID 30654100)
- [3,4-di-O-caffeoylquinic acid co-treated with 3,5-dicaffeoylquinic acid co-treated with 4,5-dicaffeoyl quinic acid] inhibits the reaction [lipopolysaccharide, Escherichia coli O111 B4 results in increased expression of IL1B protein] (PMID 30654100)
- [3,4-di-O-caffeoylquinic acid co-treated with 3,5-dicaffeoylquinic acid co-treated with 4,5-dicaffeoyl quinic acid] inhibits the reaction [lipopolysaccharide, Escherichia coli O111 B4 results in increased expression of IL6 mRNA] (PMID 30654100)
- [3,4-di-O-caffeoylquinic acid co-treated with 3,5-dicaffeoylquinic acid co-treated with 4,5-dicaffeoyl quinic acid] inhibits the reaction [lipopolysaccharide, Escherichia coli O111 B4 results in increased expression of IL6 protein] (PMID 30654100)
- [3,4-di-O-caffeoylquinic acid co-treated with 3,5-dicaffeoylquinic acid co-treated with 4,5-dicaffeoyl quinic acid] inhibits the reaction [lipopolysaccharide, Escherichia coli O111 B4 results in increased phosphorylation of MAPK1 protein] (PMID 30654100)
- [3,4-di-O-caffeoylquinic acid co-treated with 3,5-dicaffeoylquinic acid co-treated with 4,5-dicaffeoyl quinic acid] inhibits the reaction [lipopolysaccharide, Escherichia coli O111 B4 results in increased phosphorylation of MAPK3 protein] (PMID 30654100)
- [3,4-di-O-caffeoylquinic acid co-treated with 3,5-dicaffeoylquinic acid co-treated with 4,5-dicaffeoyl quinic acid] inhibits the reaction [lipopolysaccharide, Escherichia coli O111 B4 results in increased phosphorylation of MAPK9 protein] (PMID 30654100)
- [3,4-di-O-caffeoylquinic acid co-treated with 3,5-dicaffeoylquinic acid co-treated with 4,5-dicaffeoyl quinic acid] inhibits the reaction [lipopolysaccharide, Escherichia coli O111 B4 results in increased expression of NOS2 mRNA] (PMID 30654100)
- [3,4-di-O-caffeoylquinic acid co-treated with 3,5-dicaffeoylquinic acid co-treated with 4,5-dicaffeoyl quinic acid] inhibits the reaction [lipopolysaccharide, Escherichia coli O111 B4 results in increased expression of NOS2 protein] (PMID 30654100)
- [3,4-di-O-caffeoylquinic acid co-treated with 3,5-dicaffeoylquinic acid co-treated with 4,5-dicaffeoyl quinic acid] inhibits the reaction [lipopolysaccharide, Escherichia coli O111 B4 results in increased expression of PTGS2 mRNA] (PMID 30654100)
- [3,4-di-O-caffeoylquinic acid co-treated with 3,5-dicaffeoylquinic acid co-treated with 4,5-dicaffeoyl quinic acid] inhibits the reaction [lipopolysaccharide, Escherichia coli O111 B4 results in increased expression of PTGS2 protein] (PMID 30654100)
- [3,4-di-O-caffeoylquinic acid co-treated with 3,5-dicaffeoylquinic acid co-treated with 4,5-dicaffeoyl quinic acid] inhibits the reaction [lipopolysaccharide, Escherichia coli O111 B4 affects the localization of RELA protein] (PMID 30654100)
- [3,4-di-O-caffeoylquinic acid co-treated with 3,5-dicaffeoylquinic acid co-treated with 4,5-dicaffeoyl quinic acid] inhibits the reaction [lipopolysaccharide, Escherichia coli O111 B4 results in increased degradation of and results in increased phosphorylation of RELA protein] (PMID 30654100)
- [3,4-di-O-caffeoylquinic acid co-treated with 3,5-dicaffeoylquinic acid co-treated with 4,5-dicaffeoyl quinic acid] inhibits the reaction [lipopolysaccharide, Escherichia coli O111 B4 results in increased expression of TNF mRNA] (PMID 30654100)
- [3,4-di-O-caffeoylquinic acid co-treated with 3,5-dicaffeoylquinic acid co-treated with 4,5-dicaffeoyl quinic acid] inhibits the reaction [lipopolysaccharide, Escherichia coli O111 B4 results in increased expression of TNF protein] (PMID 30654100)

Effects on cell and tissue processes:
- [3,4-di-O-caffeoylquinic acid co-treated with 3,5-dicaffeoylquinic acid co-treated with 4,5-dicaffeoyl quinic acid] inhibits the reaction [[lipopolysaccharide, Escherichia coli O111 B4 results in increased nitric oxide transport] which results in increased secretion of Nitric Oxide], in RAW 264.7 Cells (PMID 30654100)
- [3,4-di-O-caffeoylquinic acid co-treated with 3,5-dicaffeoylquinic acid co-treated with 4,5-dicaffeoyl quinic acid] inhibits the reaction [[lipopolysaccharide, Escherichia coli O111 B4 results in increased prostaglandin secretion] which results in increased secretion of Dinoprostone], in RAW 264.7 Cells (PMID 30654100)
